Reaction: 1D-myo-Inositol 3-phosphate <-> D-Glucose 6-phosphate (SABIO-RK)

Arabidopsis thaliana: inositol-3-phosphate synthase (EC 5.5.1.4), IPS1 (P42801). Source: The Arabidopsis thaliana Myo-inositol 1-phosphate synthase1 gene is required for Myo-inositol synthesis and suppression of cell death (PMID 20215587).
  D-Glucose 6-phosphate => 1D-myo-Inositol 3-phosphate; cofactor NAD+; rate law Michaelis-Menten; recombinant; pH 7.5, 30 °C; kcat 0.1067 ± 0.003333 s^-1, concentration(unknown compound) 1e-06 M, concentration(D-Glucose 6-phosphate) 0 to 0.01 M, kcat/Km(D-Glucose 6-phosphate) 156.7 ± 15 M^-1 s^-1, concentration(NAD+) 2e-05 M, Km(D-Glucose 6-phosphate) 0.00068 ± 8e-05 M
  D-Glucose 6-phosphate => 1D-myo-Inositol 3-phosphate; cofactor NAD+; rate law Michaelis-Menten; recombinant; pH 7.5, 30 °C; concentration(D-Glucose 6-phosphate) 0.005 M, kcat 0.08333 ± 0.006667 s^-1, concentration(NAD+) 0 to 5e-05 M, Km(NAD+) 4.6e-07 ± 1e-07 M, concentration(unknown compound) 1e-06 M
Arabidopsis thaliana: inositol-3-phosphate synthase (EC 5.5.1.4), IPS2 (Q38862). Source: The Arabidopsis thaliana Myo-inositol 1-phosphate synthase1 gene is required for Myo-inositol synthesis and suppression of cell death (PMID 20215587).
  D-Glucose 6-phosphate => 1D-myo-Inositol 3-phosphate; cofactor NAD+; rate law Michaelis-Menten; recombinant; pH 7.5, 30 °C; concentration(NAD+) 2e-05 M, concentration(D-Glucose 6-phosphate) 0 to 0.01 M, concentration(unknown compound) 1e-06 M, kcat/Km(D-Glucose 6-phosphate) 146.7 ± 15 M^-1 s^-1, Km(D-Glucose 6-phosphate) 0.00045 ± 6e-05 M, kcat 0.06667 ± 0.001667 s^-1
  D-Glucose 6-phosphate => 1D-myo-Inositol 3-phosphate; cofactor NAD+; rate law Michaelis-Menten; recombinant; pH 7.5, 30 °C; concentration(unknown compound) 1e-06 M, Km(NAD+) 3e-07 ± 1e-07 M, concentration(NAD+) 0 to 5e-05 M, kcat 0.06 ± 0.005 s^-1, concentration(D-Glucose 6-phosphate) 0.005 M
Arabidopsis thaliana: inositol-3-phosphate synthase (EC 5.5.1.4), IPS3 (Q9LX12). Source: The Arabidopsis thaliana Myo-inositol 1-phosphate synthase1 gene is required for Myo-inositol synthesis and suppression of cell death (PMID 20215587).
  D-Glucose 6-phosphate => 1D-myo-Inositol 3-phosphate; cofactor NAD+; rate law Michaelis-Menten; recombinant; pH 7.5, 30 °C; kcat 0.08667 ± 0.003333 s^-1, Km(D-Glucose 6-phosphate) 0.00031 ± 4e-05 M, concentration(unknown compound) 1e-06 M, concentration(NAD+) 2e-05 M, kcat/Km(D-Glucose 6-phosphate) 283.3 ± 33.33 M^-1 s^-1, concentration(D-Glucose 6-phosphate) 0 to 0.01 M
  D-Glucose 6-phosphate => 1D-myo-Inositol 3-phosphate; cofactor NAD+; rate law Michaelis-Menten; recombinant; pH 7.5, 30 °C; concentration(D-Glucose 6-phosphate) 0.005 M, Km(NAD+) 1.3e-07 ± 7e-08 M, kcat 0.08 ± 0.006667 s^-1, concentration(NAD+) 0 to 5e-05 M, concentration(unknown compound) 1e-06 M
Arthrospira platensis: inositol-3-phosphate synthase (EC 5.5.1.4). Source: L-myo-lnositol 1-Phosphate Synthase from Plant Sources (Characteristics of the Chloroplastic and Cytosolic Enzymes) (PMID 12223840).
  D-Glucose 6-phosphate => 1D-myo-Inositol 3-phosphate; cofactor NAD+; rate law Michaelis-Menten; pH 7.4, 37 °C; Vmax 1.333e-09 mol/s, concentration(D-Glucose 6-phosphate) 0 to 0.006 M, Km(D-Glucose 6-phosphate) 0.00217 M, concentration(NAD+) 0.0008 M
  D-Glucose 6-phosphate => 1D-myo-Inositol 3-phosphate; cofactor NAD+; rate law Michaelis-Menten; pH 7.4, 37 °C; concentration(D-Glucose 6-phosphate) 0.005 M, concentration(NAD+) 0 to 0.0008 M, Vmax 1.167e-09 mol/s, Km(NAD+) 0.00011 M
Euglena gracilis: inositol-3-phosphate synthase (EC 5.5.1.4). Source: L-myo-lnositol 1-Phosphate Synthase from Plant Sources (Characteristics of the Chloroplastic and Cytosolic Enzymes) (PMID 12223840).
  D-Glucose 6-phosphate => 1D-myo-Inositol 3-phosphate; cofactor NAD+; rate law Michaelis-Menten; pH 7.4, 37 °C; concentration(NAD+) 0.0008 M, Km(D-Glucose 6-phosphate) 0.00225 M, concentration(D-Glucose 6-phosphate) 0 to 0.006 M, Vmax 1e-09 mol/s
  D-Glucose 6-phosphate => 1D-myo-Inositol 3-phosphate; cofactor NAD+; rate law Michaelis-Menten; pH 7.4, 37 °C; Km(NAD+) 0.00016 M, concentration(D-Glucose 6-phosphate) 0.005 M, concentration(NAD+) 0 to 0.0008 M, Vmax 1e-09 mol/s
  D-Glucose 6-phosphate => 1D-myo-Inositol 3-phosphate; cofactor NAD+; rate law Michaelis-Menten; pH 7.4, 37 °C; Vmax 1.167e-09 mol/s, Km(D-Glucose 6-phosphate) 0.00251 M, concentration(NAD+) 0.0008 M, concentration(D-Glucose 6-phosphate) 0 to 0.006 M
  D-Glucose 6-phosphate => 1D-myo-Inositol 3-phosphate; cofactor NAD+; rate law Michaelis-Menten; pH 7.4, 37 °C; concentration(NAD+) 0 to 0.0008 M, concentration(D-Glucose 6-phosphate) 0.005 M, Km(NAD+) 0.0002 M, Vmax 1.667e-10 mol/s
  D-Glucose 6-phosphate => 1D-myo-Inositol 3-phosphate; cofactor NAD+; rate law Michaelis-Menten; pH 7.4, 37 °C; Vmax 8.333e-11 mol/s, concentration(D-Glucose 6-phosphate) 0 to 0.006 M, concentration(NAD+) 0.0008 M, Km(D-Glucose 6-phosphate) 0.00195 M
  D-Glucose 6-phosphate => 1D-myo-Inositol 3-phosphate; cofactor NAD+; rate law Michaelis-Menten; pH 7.4, 37 °C; concentration(NAD+) 0 to 0.0008 M, Km(NAD+) 0.00019 M, Vmax 1.333e-09 mol/s, concentration(D-Glucose 6-phosphate) 0.005 M
  1D-myo-Inositol 3-phosphate => D-Glucose 6-phosphate; cofactor NAD+; rate law Michaelis-Menten; pH 7.4, 37 °C; concentration(D-Glucose 6-phosphate) 0 to 0.006 M, Km(D-Glucose 6-phosphate) 0.00195 M, Vmax 1e-09 mol/s, concentration(NAD+) 0.0008 M
  D-Glucose 6-phosphate => 1D-myo-Inositol 3-phosphate; cofactor NAD+; rate law Michaelis-Menten; pH 7.4, 37 °C; Vmax 1.333e-09 mol/s, Km(NAD+) 0.00012 M, concentration(NAD+) 0 to 0.0008 M, concentration(D-Glucose 6-phosphate) 0.005 M
Oryza sativa: inositol-3-phosphate synthase (EC 5.5.1.4), RINO1 (O64437). Source: L-myo-lnositol 1-Phosphate Synthase from Plant Sources (Characteristics of the Chloroplastic and Cytosolic Enzymes) (PMID 12223840).
  D-Glucose 6-phosphate => 1D-myo-Inositol 3-phosphate; cofactor NAD+; rate law Michaelis-Menten; pH 7.4, 37 °C; concentration(NAD+) 0.0008 M, Km(D-Glucose 6-phosphate) 0.00197 M, concentration(D-Glucose 6-phosphate) 0 to 0.006 M, Vmax 1.167e-09 mol/s
  D-Glucose 6-phosphate => 1D-myo-Inositol 3-phosphate; cofactor NAD+; rate law Michaelis-Menten; pH 7.4, 37 °C; Km(NAD+) 0.00014 M, Vmax 1.5e-09 mol/s, concentration(NAD+) 0 to 0.0008 M, concentration(D-Glucose 6-phosphate) 0.005 M
  D-Glucose 6-phosphate => 1D-myo-Inositol 3-phosphate; cofactor NAD+; rate law Michaelis-Menten; pH 7.4, 37 °C; Km(D-Glucose 6-phosphate) 0.00214 M, Vmax 1.167e-09 mol/s, concentration(NAD+) 0.0008 M, concentration(D-Glucose 6-phosphate) 0 to 0.006 M
  D-Glucose 6-phosphate => 1D-myo-Inositol 3-phosphate; cofactor NAD+; rate law Michaelis-Menten; pH 7.4, 37 °C; concentration(NAD+) 0 to 0.0008 M, Vmax 1.667e-09 mol/s, Km(NAD+) 8e-05 M, concentration(D-Glucose 6-phosphate) 0.005 M
Pinus ponderosa: inositol-3-phosphate synthase (EC 5.5.1.4). Source: myo-Inositol-1-phosphate synthase from pine pollen: sulfhydryl involvement at the active site (PMID 6732239).
  D-Glucose 6-phosphate => 1D-myo-Inositol 3-phosphate; tissue pollen; activated by NH4+; cofactor NAD+; pH 7.75, 37 °C; concentration(NAD+) 0.001 M, Km(D-Glucose 6-phosphate) 0.00033 M, concentration(NH4+) 0.005 M
Rattus norvegicus: inositol-3-phosphate synthase (EC 5.5.1.4), Isyna1 (Q6AYK3). Source: A colorimetric determination of inositol monophosphates as an assay for D-glucose 6-phosphate-1L-myoinositol 1-phosphate cyclase (PMID 4321269).
  D-Glucose 6-phosphate => 1D-myo-Inositol 3-phosphate; tissue testis; cofactor NAD+; rate law Michaelis-Menten; pH 7.4, 37 °C; Km(D-Glucose 6-phosphate) 0.00075 ± 0.00025 M, concentration(NAD+) 0.005 M, Vmax 1.389e-07 M s^-1, concentration(D-Glucose 6-phosphate) 0.0004 to 0.008 M
  D-Glucose 6-phosphate => 1D-myo-Inositol 3-phosphate; tissue testis; inhibited by 2-Deoxy-D-glucose 6-phosphate; cofactor NAD+; rate law Inhibition; pH 7.4, 37 °C; concentration(2-Deoxy-D-glucose 6-phosphate) 0.0001 to 0.001 M, Ki(D-Glucose 6-phosphate) 2e-05 ± 5e-06 M, concentration(NAD+) 0.005 M, concentration(D-Glucose 6-phosphate) 0.002 M
Rattus norvegicus: inositol-3-phosphate synthase (EC 5.5.1.4), Isyna1 (Q6AYK3). Source: Purification, structure, and catalytic properties of L-myo-inositol-1-phosphate synthase from rat testis (PMID 6773943).
  D-Glucose 6-phosphate => 1D-myo-Inositol 3-phosphate; tissue testis; cofactor NAD+; rate law Michaelis-Menten; pH 7.4, 37 °C; concentration(D-Glucose 6-phosphate) 0.0002 to 0.0025 M, concentration(unknown compound) 0.1 mg/ml, concentration(NAD+) 0.001 M, Km(D-Glucose 6-phosphate) 0.00389 M
  D-Glucose 6-phosphate => 1D-myo-Inositol 3-phosphate; tissue testis; activated by Na+; cofactor NAD+; rate law Michaelis-Menten; pH 7.4, 37 °C; concentration(D-Glucose 6-phosphate) 0.0002 to 0.0025 M, concentration(Na+) 0.05 M, concentration(NAD+) 0.001 M, concentration(unknown compound) 0.1 mg/ml, Km(D-Glucose 6-phosphate) 0.00135 M
  D-Glucose 6-phosphate => 1D-myo-Inositol 3-phosphate; tissue testis; activated by K+; cofactor NAD+; rate law Michaelis-Menten; pH 7.4, 37 °C; concentration(unknown compound) 0.1 mg/ml, concentration(K+) 0.05 M, concentration(NAD+) 0.001 M, Km(D-Glucose 6-phosphate) 0.00031 M, concentration(D-Glucose 6-phosphate) 0.0002 to 0.0025 M
  D-Glucose 6-phosphate => 1D-myo-Inositol 3-phosphate; tissue testis; activated by NH4+; cofactor NAD+; rate law Michaelis-Menten; pH 7.4, 37 °C; Km(D-Glucose 6-phosphate) 0.00026 M, concentration(unknown compound) 0.1 mg/ml, concentration(NH4+) 0.02 M, concentration(NAD+) 0.001 M, concentration(D-Glucose 6-phosphate) 0.0002 to 0.0025 M
  D-Glucose 6-phosphate => 1D-myo-Inositol 3-phosphate; tissue testis; activated by Li+; cofactor NAD+; rate law Michaelis-Menten; pH 7.4, 37 °C; concentration(Li+) 0.05 M, Km(D-Glucose 6-phosphate) 0.00028 M, concentration(NAD+) 0.001 M, concentration(unknown compound) 0.1 mg/ml, concentration(D-Glucose 6-phosphate) 0.0002 to 0.0025 M
  D-Glucose 6-phosphate => 1D-myo-Inositol 3-phosphate; tissue testis; cofactor NAD+; pH 7.4, 37 °C; Km(NAD+) 1.79e-05 M, concentration(NAD+) 0 to 0.001 M, concentration(D-Glucose 6-phosphate) 0.005 M
  D-Glucose 6-phosphate => 1D-myo-Inositol 3-phosphate; tissue testis; inhibited by 2-Deoxyglucose 6-phosphate; cofactor NAD+; IC50(2-Deoxyglucose 6-phosphate) 0.0001 M, concentration(D-Glucose 6-phosphate) 0.005 M, concentration(NAD+) 0.001 M
  D-Glucose 6-phosphate => 1D-myo-Inositol 3-phosphate; tissue testis; inhibited by 2-Deoxyglucitol 6-phosphate; cofactor NAD+; concentration(NAD+) 0.001 M, concentration(D-Glucose 6-phosphate) 0.005 M, IC50(2-Deoxyglucitol 6-phosphate) 0.0001 M
  D-Glucose 6-phosphate => 1D-myo-Inositol 3-phosphate; tissue testis; inhibited by Mg2+; cofactor NAD+; concentration(D-Glucose 6-phosphate) 0.005 M, IC50(Mg2+) 0.04 M, concentration(NAD+) 0.001 M
  D-Glucose 6-phosphate => 1D-myo-Inositol 3-phosphate; tissue testis; inhibited by Ca2+; cofactor NAD+; concentration(D-Glucose 6-phosphate) 0.005 M, concentration(NAD+) 0.001 M, IC50(Ca2+) 0.04 M
Saccharomyces cerevisiae: inositol-3-phosphate synthase (EC 5.5.1.4), INO1 (P11986). Source: myo-Inositol-1-phosphate synthase. Characteristics of the enzyme and identification of its structural gene in yeast (PMID 7016881).
  D-Glucose 6-phosphate => 1D-myo-Inositol 3-phosphate; activated by NH4+; cofactor NAD+; rate law Michaelis-Menten; pH 7, 37 °C; Km(D-Glucose 6-phosphate) 0.00118 M, Vmax 4.639e-11 mol/s, concentration(NAD+) 0.0008 M, concentration(NH4+) 0.014 M, concentration(D-Glucose 6-phosphate) 0 to 0.005 M, concentration(unknown compound) 0.00748 mg/ml
  D-Glucose 6-phosphate => 1D-myo-Inositol 3-phosphate; activated by NH4+; cofactor NAD+; rate law Michaelis-Menten; pH 7, 37 °C; Km(NAD+) 8e-06 M, concentration(NAD+) 0 to 0.0008 M, concentration(D-Glucose 6-phosphate) 0.005 M, concentration(NH4+) 0.014 M, concentration(unknown compound) 0.00748 mg/ml, Vmax 3.167e-11 mol/s
Vigna radiata: inositol-3-phosphate synthase (EC 5.5.1.4), MIPS (A8WEL5). Source: L-myo-lnositol 1-Phosphate Synthase from Plant Sources (Characteristics of the Chloroplastic and Cytosolic Enzymes) (PMID 12223840).
  1D-myo-Inositol 3-phosphate => D-Glucose 6-phosphate; cofactor NAD+; rate law Michaelis-Menten; pH 7.4, 37 °C; concentration(NAD+) 0.0008 M, concentration(D-Glucose 6-phosphate) 0 to 0.006 M, Vmax 3.333e-10 mol/s, Km(D-Glucose 6-phosphate) 0.00285 M
  D-Glucose 6-phosphate => 1D-myo-Inositol 3-phosphate; cofactor NAD+; rate law Michaelis-Menten; pH 7.4, 37 °C; concentration(D-Glucose 6-phosphate) 0.005 M, Km(NAD+) 0.00026 M, Vmax 3.333e-10 mol/s, concentration(NAD+) 0 to 0.0008 M